Reaction: H2O + Sialyl-alpha-(2,6)-lactose <-> Lactose + 2,7-Anhydro-alpha-N-acetylneuraminic acid (SABIO-RK)
MetaNetX Reaction: MNXR131740

Streptococcus pneumoniae: exo-alpha-sialidase (EC 3.2.1.18), nanB (Q54727). Source: Three Streptococcus pneumoniae sialidases: three different products (PMID 21244006).
  - H2O + Sialyl-alpha-(2,6)-lactose => Lactose + 2,7-Anhydro-alpha-N-acetylneuraminic acid; pH 7, 22 °C; Km(Sialyl-alpha-(2,6)-lactose) 0.00015 ± 4e-05 M, kcat 0.002167 ± 0.0001667 s^-1